Glycine, Serine and threonine metabolism in Pseudomonas putida
Subsystem of Taffi2014 - Extension of metabolic reconstruction of Pseudomonas putida KT2440 with aerobic pathway of PCBs degradation (BioModels MODEL1407250000), a genome-scale metabolic model of Pseudomonas putida. It holds 25 reactions and 42 genes.

reaction | equation | compartment | EC | gene rule | PMID
choline transport via proton symport (periplasm) | Choline [periplasm] + H+ [periplasm] => Choline [cytoplasm] + H+ [cytoplasm] | several | - | PP_5061 | 17116241
choline dehydrogenase | Choline + NAD+ => Betaine aldehyde + H+ + NADH | cytoplasm | 1.1.99.1 | PP_5064 | 17116241
betaine-aldehyde dehydrogenase | Betaine aldehyde + H2O + NAD+ => Glycine betaine + 2 H+ + NADH | cytoplasm | 1.2.1.8 | PP_5063 | 17116241
betaine-homocysteine S-methyltransferase | Glycine betaine + L-Homocysteine => N,N-Dimethylglycine + L-Methionine | cytoplasm | 2.1.1.5 | - | 17116241
dimethylglycine dehydrogenase | N,N-Dimethylglycine + FAD + H2O <=> FADH2 + Formaldehyde + Sarcosine | cytoplasm | 1.5.99.2 | - | 17116241
sarcosine oxidase | H2O + O2 + Sarcosine => Formaldehyde + Glycine + Hydrogen peroxide | cytoplasm | 1.5.3.1 | PP_0324 and PP_0325 and PP_0323 and PP_0326 | 16622056
glycine hydroxymethyltransferase, reversible | L-Serine + 5,6,7,8-Tetrahydrofolate <=> Glycine + H2O + 5,10-Methylenetetrahydrofolate | cytoplasm | 2.1.2.1 | (PP_0322) or (PP_0671) | 911318
Glycine Cleavage System | Glycine + NAD+ + 5,6,7,8-Tetrahydrofolate => CO2 + 5,10-Methylenetetrahydrofolate + NADH + Ammonium | cytoplasm | 1.4.4.2, 1.8.1.4, 2.1.2.10 | (PP_5193) and (PP_5192) and (PP_5194) and (PP_4187) or (PP_0986) and (PP_0989) and (PP_4187) and (PP_0988) | 2917566, 6185468
Glycyl-tRNA synthetase | ATP + Glycine + tRNA(Gly) => AMP + Glycyl-tRNA(Gly) + Diphosphate | cytoplasm | 6.1.1.14 | PP_0060 and PP_0061 | 12534463
Threonine Aldolase | L-Threonine <=> Acetaldehyde + Glycine | cytoplasm | 4.1.2.5 | PP_0321 | 9464392
Choline sulfate ABC transporter | ATP [cytoplasm] + Choline sulfate [periplasm] + H2O [cytoplasm] => ADP [cytoplasm] + Choline sulfate [cytoplasm] + H+ [cytoplasm] + Phosphate [cytoplasm] | several | - | (PP_0076 and PP_0075) or (PP_0871 or PP_0869) and (PP_0870) and (PP_0868) | 17116241
choline sulphatase | Choline sulfate + H2O => Choline + H+ + Sulfate | cytoplasm | 3.1.6.6 | PP_0077 | 17116241
glycerate dehydrogenase | H+ + Hydroxypyruvate + NADH <=> (R)-Glycerate + NAD+ | cytoplasm | 1.1.1.29 | PP_0762 | 5085544, 4315933, 4329715
glycerate kinase | ATP + (R)-Glycerate => 3-Phospho-D-glycerate + ADP + H+ | cytoplasm | 2.7.1.31 | PP_3178 | 5085544, 4315933, 4329715
phosphoglycerate dehydrogenase reversible | 3-Phospho-D-glycerate + NAD+ <=> 3-Phosphohydroxypyruvate + H+ + NADH | cytoplasm | 1.1.1.95 | PP_5155 | 5085544, 4315933, 4329715
phosphoserine transaminase reversible | 3-Phosphohydroxypyruvate + L-Glutamate <=> 2-Oxoglutarate + O-Phospho-L-serine | cytoplasm | 2.6.1.52 | PP_1768 | 5085544, 4315933, 4329715
DABA aminotransferase | L-2,4-Diaminobutanoate + 2-Oxoglutarate + 2 H+ <=> L-Aspartate 4-semialdehyde + L-Glutamate | cytoplasm | 2.6.1.76 | (PP_4223) or (PP_2800) | 12534463
phosphoserine phosphatase (L-serine) | H2O + O-Phospho-L-serine => Phosphate + L-Serine | cytoplasm | 3.1.3.3 | PP_4909 | 5085544, 4315933, 4329715
L-serine deaminase (rev) | L-Serine <=> Ammonium + Pyruvate | cytoplasm | 4.3.1.17 | (PP_0987) or (PP_0297) or (PP_3144) | 16622056
L-serine ammonia-lyase | L-Serine <=> H+ + Ammonia + Pyruvate | cytoplasm | 4.3.1.19 | (PP_3446) or (PP_5149) | 4814721
Seryl-tRNA synthetase | ATP + L-Serine + tRNA(Ser) => AMP + Diphosphate + L-Seryl-tRNA(Ser) | cytoplasm | 6.1.1.11 | PP_4000 | 12534463
homoserine kinase | ATP + L-Homoserine => ADP + H+ + O-Phospho-L-homoserine | cytoplasm | 2.7.1.39 | PP_0121 | 8395899, 12534463
threonine synthase | H2O + O-Phospho-L-homoserine => Phosphate + L-Threonine | cytoplasm | 4.2.3.1 | PP_1471 | 12534463
L-threonine deaminase | L-Threonine => 2-Oxobutanoate + Ammonium | cytoplasm | 4.3.1.19 | (PP_3446) or (PP_5149) | 4814721
Threonyl-tRNA synthetase | ATP + L-Threonine + tRNA(Thr) => AMP + Diphosphate + L-Threonyl-tRNA(Thr) | cytoplasm | 6.1.1.3 | PP_2465 | 12534463